MNXR122563: RXN-8946.c

Reaction: propanoate + NAD(P)H = NAD(P) + propanal + H2O
Not balanced or not checked.
Compounds:
- propanoate (MNXM1094052; chebi:17272), C3H5O2, charge -1, SMILES CCC(=O)[O-]
- NAD(P)H (MNXM162231; metacycM:NADH-P-OR-NOP), C21H26N7O14P2*, charge -2, SMILES [*]O[C@@H]1[C@H](O)[C@@H](COP(=O)([O-])OP(=O)([O-])OC[C@H]2O[C@@H](N3C=CCC(C(N)=O)=C3)[C@H](O)[C@@H]2O)O[C@H]1N1C=NC2=C1N=CN=C2N
- NAD(P) (MNXM137; metacycM:NAD-P-OR-NOP), C21H25N7O14P2*, charge -1, SMILES [*]O[C@@H]1[C@H](O)[C@@H](COP(=O)([O-])OP(=O)([O-])OC[C@H]2O[C@@H]([N+]3=CC=CC(C(N)=O)=C3)[C@H](O)[C@@H]2O)O[C@H]1N1C=NC2=C(N)N=CN=C21
- propanal (MNXM821; chebi:17153), C3H6O, charge 0, SMILES CCC=O
- H2O (WATER; mnx:WATER), H2O, charge 0, SMILES [H]O[H]

The same reaction in each source database:
- MetaCyc RXN-8946: 1-propanal + H2O + NAD(P)+ => propanoate + NAD(P)H + 2 H+
- ModelSEED rxn25257 (RXN-8946.c): H2O + Propanal + NAD-P-OR-NOP = 2 H+ + Propionate + NADH-P-OR-NOP
